Gluconeogenesis in Carboxydothermus hydrogenoformans (strain ATCC BAA-161 / DSM 6008 / Z-2901)

Class: Carbohydrate biosynthesis

Member: Glucose-6-phosphate isomerase, gene pgi (CHY_0239), UniProt Q3AFH3, EC 5.3.1.9
  alpha-D-glucose 6-phosphate = beta-D-fructose 6-phosphate [RHEA:11816]
  Location: Cytoplasm
  Function: Catalyzes the reversible isomerization of glucose-6-phosphate to fructose-6-phosphate.
  Evidence for the pathway: by sequence model
Member: Triosephosphate isomerase, gene tpiA (CHY_0282), UniProt Q3AFD0, EC 5.3.1.1
  D-glyceraldehyde 3-phosphate = dihydroxyacetone phosphate [RHEA:18585]
  Location: Cytoplasm
  Evidence for the pathway: by sequence model
